sucrose biosynthesis I (from photosynthesis)

14 reactions in ModelSEED biochemistry, ordered through shared intermediates.

1. UTP:alpha-D-glucose-1-phosphate uridylyltransferase (rxn00213): UTP + H+ + Glucose-1-phosphate <=> PPi + UDP-glucose. EC 2.7.7.9; dG'0 0.7 +/- 0.4 kcal/mol (openTECR)
2. alpha-D-Glucose 1-phosphate 1,6-phosphomutase (rxn00704): Glucose-1-phosphate <=> D-glucose-6-phosphate. EC 5.4.2.2, 5.4.2.5; dG'0 -1.7 +/- 0.6 kcal/mol (openTECR)
3. Glucose 6 Phosphate Isomerase (rxn33838): D-glucose-6-phosphate <=> beta-D-Fructose 6-phosphate. EC 5.3.1.9; dG'0 0.7 +/- 0.3 kcal/mol (openTECR)
4. UDP-glucose:D-fructose-6-phosphate 2-alpha-D-glucosyltransferase (rxn15062): UDP-glucose + beta-D-Fructose 6-phosphate <=> UDP + H+ + 6-Phosphosucrose. EC 2.4.1.14; dG'0 1.1 +/- 0.7 kcal/mol (eQuilibrator)
5. sucrose-6F-phosphate phosphohydrolase (rxn00578): H2O + 6-Phosphosucrose => Phosphate + Sucrose. EC 3.1.3.24; dG'0 -3.3 +/- 1.5 kcal/mol (dGPredictor)
6. ATP:3-phospho-D-glycerate 1-phosphotransferase (rxn01100): ATP + 3-Phosphoglycerate <=> ADP + 1,3-Bisphospho-D-glycerate. EC 2.7.2.3; dG'0 4.9 +/- 0.3 kcal/mol (openTECR)
7. D-glyceraldehyde-3-phosphate:NAD+ oxidoreductase (phosphorylating) (rxn00781): NAD + Phosphate + Glyceraldehyde3-phosphate <=> NADH + H+ + 1,3-Bisphospho-D-glycerate. EC 1.2.1.12, 1.2.1.59; dG'0 0.5 +/- 0.6 kcal/mol (openTECR)
8. beta-D-Glucose 6-phosphate ketol-isomerase (rxn02380): beta-D-Glucose 6-phosphate <=> D-fructose-6-phosphate. EC 5.3.1.9; dG'0 0.7 +/- 0.3 kcal/mol (openTECR)
9. beta-D-fructose-1,6-bisphosphate D-glyceraldehyde-3-phosphate-lyase (glycerone-phosphate-forming) (rxn15116): beta-D-Fructose 1,6-bisphosphate <=> Glycerone-phosphate + Glyceraldehyde3-phosphate. EC 4.1.2.13; dG'0 5.6 +/- 0.5 kcal/mol (openTECR)
10. beta-D-Fructose 1,6-bisphosphate 1-phosphohydrolase (rxn15494): H2O + beta-D-Fructose 1,6-bisphosphate <=> Phosphate + beta-D-Fructose 6-phosphate. EC 3.1.3.11; dG'0 -2.7 +/- 1.1 kcal/mol (openTECR)
11. uridine diphosphoglucose-fructose phosphate glucosyltransferase (rxn27254): beta-D-Fructose 6-phosphate + UDP-GLUCOSE <=> UDP + H+ + 6-Phosphosucrose. EC 2.4.1.14; dG'0 0.5 +/- 0.5 kcal/mol (eQuilibrator)
12. UDPG pyrophosphorylase (rxn19777): UTP + H+ + Glucose-1-phosphate <=> PPi + UDP-GLUCOSE. EC 2.7.7.9; dG'0 0.7 +/- 0.4 kcal/mol (openTECR)
13. glucose-6-phosphate isomerase (rxn20522): beta-D-Glucose 6-phosphate <=> beta-D-Fructose 6-phosphate. EC 5.3.1.9; dG'0 0.7 +/- 0.3 kcal/mol (openTECR)
14. phosphoglucose mutase (rxn20583): Glucose-1-phosphate <=> alpha-D-Glucose 6-phosphate. EC 5.4.2.2; dG'0 -1.7 +/- 0.6 kcal/mol (openTECR)

Classes: Sucrose Biosynthesis; Sugar Biosynthesis; Carbohydrate Biosynthesis

Contains: D-sorbitol biosynthesis I; sucrose biosynthesis III; UDP-α-D-glucose biosynthesis I